EC 1.8.3.2: thiol oxidase

Reaction catalysed:
- 2 R'C(R)SH + O2 = R'C(R)S-S(R)CR' + H2O2
Other names: sulfhydryl oxidase
Comments:
- R may be =S or =O, or a variety of other groups.
- The enzyme is not specific for R'.
Class: Oxidoreductases (EC 1.-.-.-) > Acting on a sulfur group of donors (EC 1.8.-.-) > With oxygen as acceptor (EC 1.8.3.-)
Rhea reactions: 2 R'C(R)SH + O2 = R'C(R)S-S(R)CR' + H2O2 (RHEA:17357)
Cofactors recorded on its proteins: FAD (56)

Swiss-Prot proteins (57 in 35 organisms):
- Acanthamoeba polyphaga mimivirus (APMV): MIMI_R368 (Q5UQV6), MIMI_R596 (Q5UP54)
- African swine fever virus (isolate Pig/Kenya/KEN-50/1950) (ASFV): Ken-085 (P0C8G8)
- African swine fever virus (isolate Tick/Malawi/Lil 20-1/1983) (ASFV): Mal-081 (Q9JFM9)
- African swine fever virus (isolate Warthog/Namibia/Wart80/1980) (ASFV): War-083 (P0C8G9)
- African swine fever virus (strain Badajoz 1971 Vero-adapted) (Ba71V) (ASFV): Ba71V-073 (Q65163)
- Arabidopsis thaliana (Mouse-ear cress): AERO1 (Q9C7S7), AERO2 (Q7X9I4), ERV1 (Q8GXX0), QSOX1 (Q8W4J3), QSOX2 (Q9ZU40)
- Autographa californica nuclear polyhedrosis virus (AcMNPV): P33 (P41480)
- Bos taurus (Bovine): ERO1A (A5PJN2)
- Caenorhabditis elegans: ero-1 (Q7YTU4)
- Cavia porcellus (Guinea pig): QSOX1 (O08841)
- Danio rerio (Zebrafish) (Brachydanio rerio): ero1a (Q7T3D1)
- Drosophila melanogaster (Fruit fly): Ero1L (Q9V3A6)
- Eremothecium gossypii (strain ATCC 10895 / CBS 109.51 / FGSC 9923 / NRRL Y-1056) (Yeast) (Ashbya gossypii): ERO1 (Q75BB5)
- Fowlpox virus (strain NVSL) (FPV): FPV093 (Q9J5C7)
- Frog virus 3 (isolate Goorha) (FV-3): FV3-088R (Q6GZN7)
- Gallus gallus (Chicken): QSOX1 (Q8JGM4)
- Homo sapiens (Human): GFER (P55789), ERO1A (Q96HE7), ERO1B (Q86YB8), QSOX1 (O00391), QSOX2 (Q6ZRP7)
- Invertebrate iridescent virus 3 (IIV-3) (Mosquito iridescent virus): IIV3-096R (Q196W4)
- Invertebrate iridescent virus 6 (IIV-6) (Chilo iridescent virus): IIV6-347L (Q91FH7)
- Kluyveromyces lactis (strain ATCC 8585 / CBS 2359 / DSM 70799 / NBRC 1267 / NRRL Y-1140 / WM37) (Yeast) (Candida sphaerica): ERO1 (Q8NIP5)
- Monkeypox virus (MPXV): OPG072 (A0A7H0DN45)
- Mus musculus (Mouse): Gfer (P56213), Ero1a (Q8R180), Ero1b (Q8R2E9), Qsox1 (Q8BND5), Qsox2 (Q3TMX7)
- Neurospora crassa (strain ATCC 24698 / 74-OR23-1A / CBS 708.71 / DSM 1257 / FGSC 987): ero-1 (Q7SEY9)
- Oryza sativa subsp. japonica (Rice): ERV1 (Q10Q80), QSOX1 (Q6AUC6)
- Pongo abelii (Sumatran orangutan) (Pongo pygmaeus abelii): QSOX1 (H2N4I1)
- Rattus norvegicus (Rat): Gfer (Q63042), Ero1a (Q8R4A1), Qsox1 (Q6IUU3)
- Saccharomyces cerevisiae (strain ATCC 204508 / S288c) (Baker's yeast): ERO1 (Q03103), ERV1 (P27882), ERV2 (Q12284)
- Schizosaccharomyces pombe (strain 972 / ATCC 24843) (Fission yeast): ero11 (O74401), ero12 (Q9Y7P1), erv1 (O14144), erv2 (Q9Y806)
- Sus scrofa (Pig): ERO1A (B6CVD7)
- Vaccinia virus (strain Copenhagen) (VACV): OPG072 (P21050)
- Vaccinia virus (strain Western Reserve) (VACV) (Vaccinia virus (strain WR)): OPG072 (P23373)
- Variola virus: OPG072 (P0DOL6)
- Variola virus (isolate Human/India/Ind3/1967) (VARV) (Smallpox virus): OPG072 (P0DOL5)
- Xenopus laevis (African clawed frog): ero1a (Q6DD71), qsox2 (Q6AX23)
- Xenopus tropicalis (Western clawed frog) (Silurana tropicalis): ero1a (B1H1F9)
